# TCC1 regulon

Organism: Candida albicans SC5314
Source: YEASTRACT+
Targets: 4 genes: 0 with DNA binding evidence, 4 with expression evidence, 0 with both
Sign: positive means that the factor raises the gene's expression

RT-PCR - wt vs TF mutant (indirect evidence; PMID 16998076). Strain SC5314. Condition: Control. Genes negatively regulated (4):
ECE1, HGC1, HWP1, HYR1

Northern blot - wt vs TF mutant (indirect evidence; PMID 16998076). Strain SC5314. Condition: Spider medium (37oC). Genes positively regulated (1):
HYR1

Northern blot - wt vs TF mutant (indirect evidence; PMID 16998076). Strain SC5314. Condition: Serum (37oC). Genes positively regulated (1):
HYR1

Systematic name: C3_07560W_A
Product: Tcc1p
